THUMPD3: innate immunity interactions
Curated in InnateDB. Organism: Homo sapiens.

ZNF501 interacts with THUMPD3 (physical association). anti tag coimmunoprecipitation, epithelial cell, embryonic kidney cell line, PMID 26186194